Transcription factor: NR1H2 (nuclear receptor subfamily 1 group H member 2)
Organism: Homo sapiens
Source: CollecTRI
Content: signed transcription factor to target gene interactions collected from curated and text-mined resources

Activated targets (20):
- ABCA1 (ATP binding cassette subfamily A member 1): ExTRI, GEREDB, GOA, TFactS, TRRUST; PMID 15292368, 15831500, 16141411, 16644917, 16825483, 19258656, 20951680, 21507939, 23523156
- ABCG1 (ATP binding cassette subfamily G member 1): ExTRI, GEREDB, TFactS, TRRUST; PMID 15292368, 15831500, 16141411, 19258656
- ABCG4 (ATP binding cassette subfamily G member 4): TRRUST; PMID 16141411
- ABCG5 (ATP binding cassette subfamily G member 5): TFactS; PMID 19258656
- ABCG8 (ATP binding cassette subfamily G member 8): TFactS; PMID 19258656
- APOE (apolipoprotein E): ExTRI, GEREDB, TFactS; PMID 11149950, 15292368, 19258656
- BHLHE40 (basic helix-loop-helix family member e40): SIGNOR, TFactS; PMID 19032342
- CD36 (CD36 molecule (CD36 blood group)): TFactS; PMID 19258656
- CYP7A1 (cytochrome P450 family 7 subfamily A member 1): GOA, TFactS; PMID 12917410, 9013544
- INS (insulin): GEREDB; PMID 16644917, 17626048
- INSIG2 (insulin induced gene 2): TFactS; PMID 15637161
- PDX1 (pancreatic and duodenal homeobox 1): GEREDB; PMID 16644917
- PLTP (phospholipid transfer protein): ExTRI, TFactS; PMID 12612088, 19258656
- PTH (parathyroid hormone): ExTRI, NTNU curated; PMID 16469771
- SCARB1 (scavenger receptor class B member 1): ExTRI, GEREDB; PMID 12470667, 14967816
- SCD (stearoyl-CoA desaturase): TFactS; PMID 19066317
- SLC2A2 (solute carrier family 2 member 2): GEREDB; PMID 16644917
- SREBF1 (sterol regulatory element binding transcription factor 1): ExTRI, GEREDB, GOA, IntAct, NTNU curated, TFactS; PMID 11287605, 16644917, 16825483, 19258656, 26120082
- SULT1C4 (sulfotransferase family 1C member 4): ExTRI, NTNU curated; PMID 24335393
- VEGFA (vascular endothelial growth factor A): ExTRI, NTNU curated; PMID 14699103

Repressed targets (8):
- CETP (cholesteryl ester transfer protein): ExTRI, GEREDB; PMID 10683381, 20494359
- CYP7B1 (cytochrome P450 family 7 subfamily B member 1): TFactS; PMID 18055760
- ENHO (energy homeostasis associated): TFactS; PMID 19041763
- F3 (coagulation factor III, tissue factor): NTNU curated; PMID 15752369
- FBP1 (fructose-bisphosphatase 1): TFactS; PMID 19258656
- FOXM1 (forkhead box M1): ExTRI, NTNU curated; PMID 23812424
- G6PC1 (glucose-6-phosphatase catalytic subunit 1): GEREDB, TFactS; PMID 16256938, 19258656
- PCK2 (phosphoenolpyruvate carboxykinase 2, mitochondrial): TFactS; PMID 19258656

Targets with no sign in the literature, counted as activated by default (22):
- XPA (XPA, DNA damage recognition and repair factor): ExTRI; PMID 19217408
- GCK (glucokinase): GEREDB; PMID 16644917
- ERCC2 (ERCC excision repair 2, TFIIH core complex helicase subunit): ExTRI; PMID 20840796
- POMC (proopiomelanocortin): ExTRI; PMID 21356276
- AQP1 (aquaporin 1 (Colton blood group)): GEREDB; PMID 18806227
- PTBP1 (polypyrimidine tract binding protein 1): ExTRI; PMID 15928332
- KAT2A (lysine acetyltransferase 2A): ExTRI; PMID 15950549
- HK1 (hexokinase 1): IntAct; PMID 26120082
- FGF21 (fibroblast growth factor 21): ExTRI; PMID 23073827
- TP53 (tumor protein p53): ExTRI; PMID 12173040
- LPL (lipoprotein lipase): ExTRI; PMID 11562371
- PIAS1 (protein inhibitor of activated STAT 1): ExTRI; PMID 22969086
- ERCC3 (ERCC excision repair 3, TFIIH core complex helicase subunit): ExTRI; PMID 9427533
- POLR2B (RNA polymerase II subunit B): ExTRI; PMID 19155276
- CLC (Charcot-Leyden crystal galectin): ExTRI; PMID 19155276
- C3 (complement C3): ExTRI, NTNU curated; PMID 22194611
- DHCR24 (24-dehydrocholesterol reductase): ExTRI; PMID 18815215
- XPC (XPC complex subunit, DNA damage recognition and repair factor): ExTRI; PMID 21149730
- NRAS (NRAS proto-oncogene, GTPase): ExTRI; PMID 2204029, 9450542
- NR1H2 (nuclear receptor subfamily 1 group H member 2): ExTRI; PMID 1475196, 17114922, 17626048, 7782080
- NR1H3 (nuclear receptor subfamily 1 group H member 3): ExTRI; PMID 11875109, 12470667, 22194611
- PFKFB1 (6-phosphofructo-2-kinase/fructose-2,6-biphosphatase 1): IntAct; PMID 26120082
